Organism: Homo sapiens
Source: DisGeNet, disease

Members (5):
CCDC88C, CRPPA, HYDIN, IFT122, SIN3A

Category: Cerebral ventriculomegaly